Reaction: 2-(3,4-dihydroxyphenyl)-2,5,7-trihydroxy-2,3-dihydro-4H-chromen-4-one (MNXM114443) + an oxidized flavin (MNXM729100) + H2O (WATER) = (S)-eriodictyol (MNXM1326) + a reduced flavin (MNXM728238) + O2 (MNXM735438)
Not balanced or not checked.
Compounds:
- 2-(3,4-dihydroxyphenyl)-2,5,7-trihydroxy-2,3-dihydro-4H-chromen-4-one (MNXM114443; chebi:142228), C15H12O7, charge 0, SMILES O=C1CC(O)(C2=CC(O)=C(O)C=C2)OC2=C1C(O)=CC(O)=C2
- an oxidized flavin (MNXM729100; chebi:60531), C12H8N4O2*, charge -1, SMILES [*]N1C2=CC(C)=C(C)C=C2N=C2C(=O)[N-]C(=O)N=C21
- H2O (WATER; mnx:WATER), H2O, charge 0, SMILES [H]O[H]
- (S)-eriodictyol (MNXM1326; chebi:28412), C15H12O6, charge 0, SMILES O=C1C[C@@H](C2=CC(O)=C(O)C=C2)OC2=C1C(O)=CC(O)=C2
- a reduced flavin (MNXM728238; chebi:62787), C12H11N4O2*, charge 0, SMILES [*]N1C2=CC(C)=C(C)C=C2NC2=C1NC(=O)NC2=O
- O2 (MNXM735438; chebi:15379), O2, charge 0, SMILES O=O

The same reaction in each source database:
- MetaCyc: (2S)-eriodictyol + a reduced [NADPH-hemoprotein reductase] + dioxygen + H+ => 2-hydroxyeriodictyol + an oxidized [NADPH-hemoprotein reductase] + H2O

Names: flavanone 2-hydroxylase
EC numbers: 1.14.14.162 (flavanone 2-hydroxylase)
Source identifiers: MetaCyc RXN-14077
MetaNetX MNXR118511
